MNXR189799: ATP:1-phosphatidyl-1D-myo-inositol-5-phosphate 4-phosphotransferase

Reaction: 1-Phosphatidyl-D-myo-inositol 4,5-bisphosphate + ADP = 1-Phosphatidyl-1D-myo-inositol 5-phosphate + H(+) + ATP
Mass and charge balanced.
EC numbers: 2.7.1.149 (1-phosphatidylinositol-5-phosphate 4-kinase)

The same reaction in each source database:
- KEGG R05803 (ATP:1-phosphatidyl-1D-myo-inositol-5-phosphate 4-phosphotransferase): ATP + 1-Phosphatidyl-1D-myo-inositol 5-phosphate <=> ADP + 1-Phosphatidyl-D-myo-inositol 4,5-bisphosphate
